1,6-Dinitropyrene
KEGG compound C14424

[Properties]
  Formula: C16H8N2O4
  Exact mass: 292.0484
  Mol weight: 292.2457

[Cross-references]
  CAS: 42397-64-8
  PubChem: 17395424
  ChEBI: 34066
  NIKKAJI: J35.398A
